Nbeal2 (MGI:MGI:2448554)
GO-CAM causal activity model. Organism: Mus musculus.

Annotated activities:
- Nbeal2 acts causally upstream of or within blood coagulation [mutant phenotype: PMID 23863626]
- Nbeal2 acts causally upstream of or within megakaryocyte development [mutant phenotype: PMID 25258341]
- Nbeal2 acts causally upstream of or within wound healing (occurs in dermis) [mutant phenotype: PMID 23863626]
- Nbeal2 acts causally upstream of or within platelet alpha granule organization [mutant phenotype: PMID 25258341]